Pathway figure: Global Reprogramming of Apoptosis-Related Genes during Brain Development
Paper: Global Reprogramming of Apoptosis-Related Genes during Brain Development. Wei Jiang, et al. Cells. 2021 Nov;10(11):2901. PMC8616463, F3
Text mining of the figure suggests these Homo sapiens genes: REL, TNF, FADD, TRADD, POR, BAX, CAST, TRA, ENDOG, AIR, CAD, ATM

Caption: The classic apoptosis pathway from the KEGG database marked with regulatory directions of developmental gene expression changes and functional activity on apoptosis.
